A KEGG ortholog group

[Pathways]
* Salivary secretion (map04970)
* Gastric acid secretion (map04971)
* Pancreatic secretion (map04972)
* Bile secretion (map04976)

[Diseases]
* Osteopetrosis (H00436)

[Functional classification]
* KEGG Orthology (KO) > Brite Hierarchies > Protein families: signaling and cellular processes > Transporters
* Transporters > Solute carrier family (SLC) > SLC4: Bicarbonate transporter

Name of this ortholog: solute carrier family 4 (anion exchanger), member 2
KEGG ortholog K13855
Symbol: SLC4A2, AE2

[Genes in model organisms]
* Homo sapiens (human): SLC4A2
* Mus musculus (house mouse): Slc4a2
* Rattus norvegicus (rat): Slc4a2
* Danio rerio (zebrafish): slc4a2a, slc4a2b

[Cross-references]
* GO: 0005452
* TC: 2.A.31.1.2

[References]
* Gonzalez-Begne M et al. Enhanced formation of a HCO3- transport metabolon in exocrine cells of Nhe1-/- mice. J Biol Chem 282:35125-32 (2007) doi:10.1074/jbc.M707266200
